# ZF2 regulon

Organism: Arabidopsis thaliana
Source: AGRIS AtRegNet

Targets (1):
- PHB (AT2G34710), Homeobox-leucine zipper family protein / lipid-binding START domain-containing protein: direct, Taylor-Teeples et al. 2014, PMID 25533953

Regulator gene: AT3G19580, zinc-finger protein 2
